Reaction catalysed:
- ATP + H2O = ADP + phosphate + H(+)
Rhea reactions: ATP + H2O = ADP + phosphate + H(+) (RHEA:13065)
Cofactors recorded on its proteins: Mg(2+) (126), Mn(2+) (98), Zn(2+) (50), Fe(2+) (8)

Swiss-Prot proteins (1744 in 558 organisms):
- Acanthamoeba polyphaga mimivirus (APMV): MIMI_L364 (Q5UR22), MIMI_L377 (Q5UQW0), MIMI_L396 (Q5UQ46), MIMI_L538 (Q5UQ98), MIMI_L540 (Q5UQ96), MIMI_R290 (Q5UPX0), MIMI_R350 (Q5UQU2), MIMI_R366 (Q5UR20), MIMI_R458 (Q5UQD1), MIMI_R563 (Q7T6X3)
- Actinobacillus succinogenes (strain ATCC 55618 / DSM 22257 / CCUG 43843 / 130Z): rhlB (A6VKC3)
- Aedes aegypti (Yellowfever mosquito) (Culex aegypti): spn-E (Q16JS8)
- Aeromonas hydrophila subsp. hydrophila (strain ATCC 7966 / DSM 30187 / BCRC 13018 / CCUG 14551 / JCM 1027 / KCTC 2358 / NCIMB 9240 / NCTC 8049): rhlB (A0KEG9)
- Aeromonas salmonicida (strain A449): rhlB (A4STJ7)
- African swine fever virus (isolate Pig/Kenya/KEN-50/1950) (ASFV): Ken-118 (P0C9A7), Ken-084 (P0C9A4), Ken-135 (P0C9B0)
- African swine fever virus (isolate Tick/Malawi/Lil 20-1/1983) (ASFV): Mal-114 (Q89425), Mal-080 (Q8V9U2), Mal-131 (Q89576)
- African swine fever virus (isolate Tick/South Africa/Pretoriuskop Pr4/1996) (ASFV): Pret-084 (P0C9A2), Pret-118 (P0C9A5), Pret-135 (P0C9A8)
- African swine fever virus (isolate Warthog/Namibia/Wart80/1980) (ASFV): War-116 (P0C9A6), War-082 (P0C9A3), War-133 (P0C9A9)
- African swine fever virus (strain Badajoz 1971 Vero-adapted) (Ba71V) (ASFV): Ba71V-106 (Q89525), Ba71V-072 (Q89443), Ba71V-123 (Q65191)
- Aichi virus (strain Human/A846/88/1989) (AiV) (Aichi virus (strain A846/88)): O91464
- Aliivibrio fischeri (strain ATCC 700601 / ES114) (Vibrio fischeri): rhlB (Q5E8U5)
- Aliivibrio fischeri (strain MJ11) (Vibrio fischeri): rhlB (B5FF87)
- Aliivibrio salmonicida (strain LFI1238) (Vibrio salmonicida (strain LFI1238)): rhlB (B6EPA4)
- Alkhumra hemorrhagic fever virus (ALKV) (Alkhurma hemorrhagic fever virus): Q91B85
- Alphamesonivirus 1 (isolate Aedes harrisoni/Cote d'Ivoire/C79/2004) (CAVV) (Cavally virus (isolate C79)): pp1ab (F8RL29)
- Alphavirus salmon subtype 1 (SAV1) (Salmon pancreas disease virus subtype 1): Q8JJX1
- Alphavirus salmon subtype 2 (SAV2) (Sleeping disease virus): Q8QL53
- Anopheles gambiae (African malaria mosquito): spn-E (Q7QCW2)
- Apple stem grooving virus (strain Korea) (ASGV): Q6PLS1
- Apple stem grooving virus (strain P-209) (ASGV): P36309
- Apple stem pitting virus (isolate PA66) (ASPV): ORF1 (Q64962)
- Arabidopsis thaliana (Mouse-ear cress): At2g47680 (O22243), At3g62310 (Q9LZQ9), At1g27900 (Q93Y16), At3g26560 (Q38953), MEE29 (F4IJV4), At4g16680 (F4JMJ3), At4g18465 (F4JRJ6), At4g01020 (P0CE10), At5g10370 (F4KGU4), FAS4 (Q9C813), At2g35920 (F4ILR7), At1g48650 (F4HYJ7), At1g58050 (Q9C6G0), At2g01130 (F4IM84), At1g58060 (F4I9Q5), BRR2A (Q9SYP1), BRR2B (O48534), BRR2C (Q9FNQ1), ESP3 (Q8VY00), FANCM (I3XHK1), HEN2 (Q9ZVW2), HVT1 (F4INY4), EIF4A1 (P41376), TIF4A-2 (P41377), TIF4A-3 (Q9CAI7), ISE2 (B9DFG3), MTR4 (Q9XIF2), NIH (F4IDQ6), CUV (F4K2E9), RID1 (F4IE66), At2g47250 (O22899), RH10 (Q8GY84), RH11 (Q8LA13), RH12 (Q9M2E0), RH13 (Q93Y39), RH14 (Q8H136), RH15 (Q56XG6), RH16 (Q9SW44), RH17 (Q7XJN0), RH18 (Q9FLB0), RH1 (Q7FGZ2), RH20 (Q9C718), RH21 (P93008), RH22 (Q944S1), RH24 (O22907), RH25 (Q94C75), RH26 (Q9FNM7), RH27 (Q9SB89), RH28 (Q9ZRZ8), RH29 (O49289), EIF4A3 (Q94A52), RH30 (Q8W4R3), RH31 (Q9FFQ1), RH32 (Q9FFT9), RH33 (O80792), RH34 (Q9C8J1), RH35 (Q9LU46), RH36 (Q9SA27), RH37 (Q84W89), RH38 (Q93ZG7), RH39 (Q56X76), RH3 (Q8L7S8), RH40 (Q9SQV1), RH41 (Q3EBD3), RH42 (Q8H0U8), RH43 (Q9SZB4), RH44 (Q9FZ92), RH45 (Q9SF41), RH46 (Q9LYJ9), RH47 (Q8W4E1), RH48 (Q9C8S9), RH49 (Q8GXD6), RH50 (Q8GUG7), RH51 (Q9LIH9), RH52 (Q9M2F9), RH53 (Q9LUW5), RH55 (Q9FVV4), RH56 (Q9LFN6), RH57 (Q84TG1), RH58 (Q3E9C3), RH5 (Q9C551), RH6 (Q94BV4), RH7 (Q39189), RH8 (Q8RXK6), RH9 (Q9LUW6), SKI2 (F4JAA5), At5g39840 (F4KFV7), SUV3 (Q9SMX1)
- Aspergillus clavatus (strain ATCC 1007 / CBS 513.65 / DSM 816 / NCTC 3887 / NRRL 1 / QM 1276 / 107): dbp10 (A1CTZ6), dbp2 (A1C6C4), dbp3 (A1C5V3), dbp4 (A1CTZ2), dbp5 (A1CFV3), dbp7 (A1CB55), dbp8 (A1CKJ0), dbp9 (A1C7F7), ded1 (A1CH78), dhh1 (A1CJ18), drs1 (A1CNV8), fal1 (A1C595), has1 (A1CIQ5), tif1 (A1CJT5), mak5 (A1CTL8), mrh4 (A1CSR1), prp28 (A1CHL3), prp5 (A1CQA9), rok1 (A1CNK1), rrp3 (A1CR32), spb4 (A1CL59), sub2 (A1CMQ7)
- Aspergillus fischeri (strain ATCC 1020 / DSM 3700 / CBS 544.65 / FGSC A1164 / JCM 1740 / NRRL 181 / WB 181) (Neosartorya fischeri): dbp10 (A1DNG2), dbp2 (A1DGZ7), dbp3 (A1DG51), dbp4 (A1DNF9), dbp5 (A1CYG5), dbp7 (A1DE84), dbp8 (A1D6X9), dbp9 (A1DHV3), ded1 (A1CXK7), dhh1 (A1D8G1), drs1 (A1D1R8), fal1 (A1D071), has1 (A1CW14), tif1 (A1D7N3), mak5 (A1DMT9), mrh4 (A1DGF2), prp28 (A1CX72), prp5 (A1D373), rok1 (A1D1E3), rrp3 (A1D405), spb4 (A1D699), sub2 (A1DL85)
- Aspergillus fumigatus (strain ATCC MYA-4609 / CBS 101355 / FGSC A1100 / Af293) (Neosartorya fumigata): dbp10 (Q8NJM2), dbp2 (Q4X195), dbp3 (Q4WH83), dbp4 (Q4WM60), dbp5 (Q4WIN6), dbp7 (Q4WV71), dbp8 (Q4WXW1), dbp9 (Q4X0C2), ded1 (Q4WP13), dhh1 (Q4WWD3), drs1 (Q4WRV2), fal1 (Q4WEB4), has1 (Q4WQM4), tif1 (Q4WX43), mak5 (Q4WMS3), mrh4 (Q4X1X0), mss116 (Q4WRP2), prp28 (Q4WPE9), prp5 (Q4WT99), rok1 (Q4WRH5), rrp3 (Q4WJE9), spb4 (Q4WYJ7), sub2 (Q4WCW2)
- Aspergillus nidulans (strain FGSC A4 / ATCC 38163 / CBS 112.46 / NRRL 194 / M139) (Emericella nidulans): dbp10 (Q5BFU7), dbp2 (Q5B0J9), dbp3 (Q5AWA6), dbp4 (Q5BFU1), dbp5 (Q5AVM1), dbp7 (Q5BGX6), dbp8 (Q5B3H7), dbp9 (Q5AZA6), ded1 (C8V8H4), fal1 (Q5AUL4), has1 (Q5BBY1), tif1 (Q5B948), mak5 (Q5BCI0), mrh4 (Q5AZY1), prp28 (Q5BCU6), prp5 (Q5BDW4), rok1 (Q5BET6), rrp3 (Q5B5E7), spb4 (Q5B8F4), sub2 (Q5ASK8)
- Aspergillus niger (strain ATCC MYA-4892 / CBS 513.88 / FGSC A1513): dbp10 (A2QRY2), dbp2 (A2QC74), dbp3 (A2QFL3), dbp4 (A2QS00), dbp5 (A2QUY7), dbp6 (A2QA23), dbp7 (A2RA55), dbp8 (A5AA68), dbp9 (A2QCW6), ded1 (A2QI25), dhh1 (A2QY39), drs1 (A2QAX7), fal1 (A5AAE5), has1 (A2Q9T6), tif1 (A2QEN5), mak5 (A2QWW0), mrh4 (A2QZ71), prp28 (A2QIL2), prp5 (A2QQA8), rok1 (A2QAB5), rrp3 (A2RB17), spb4 (A2QE29), sub2 (A2R0B5)
- Aspergillus oryzae (strain ATCC 42149 / RIB 40) (Yellow koji mold): dbp10 (Q2UHC1), dbp2 (Q2U070), dbp3 (Q2UMH8), dbp4 (Q2UHB7), dbp5 (Q2U8K6), dbp7 (Q2UE66), dbp8 (Q2UKX3), dbp9 (Q2UFL0), ded1 (Q2UGK3), dhh1 (Q2U5A2), drs1 (Q2UQI6), fal1 (Q2UAK1), has1 (Q2UUN6), tif1 (Q2UPY3), mak5 (Q2UMY7), mrh4 (Q2TZH2), mss116 (Q2UST1), prp28 (Q2UH00), prp5 (Q2U2J6), rok1 (Q2UQW3), rrp3 (Q2UNB7), spb4 (Q2UBZ5), sub2 (Q2U6P7)
- Aspergillus terreus (strain NIH 2624 / FGSC A1156): dbp10 (Q0CMM8), dbp3 (Q0CL13), dbp4 (Q0CMM5), dbp5 (Q0CDT1), dbp7 (Q0CF43), dbp8 (Q0CNX1), dbp9 (Q0CY48), ded1 (Q0CLJ6), dhh1 (Q0CBE1), drs1 (Q0CZN5), fal1 (Q0CAS8), has1 (Q0CZS8), tif1 (Q0CXD0), mak5 (Q0CI35), mrh4 (Q0C9E8), prp28 (Q0CLX0), prp5 (Q0D1K3), rok1 (Q0CMB0), rrp3 (Q0CIQ3), spb4 (Q0CQF3), sub2 (Q0CGJ9)
- Aura virus (AURAV): Q86924
- Avian infectious bronchitis virus (strain Beaudette CK) (IBV): rep (P0C6Y2)
- Avian infectious bronchitis virus (strain Beaudette) (IBV): rep (P0C6Y1)
- Avian infectious bronchitis virus (strain M41) (IBV): rep (P0C6Y3)
- Bacillus anthracis: cshA (Q81VG0)
- Bacillus cereus (strain ATCC 10987 / NRS 248): cshA (Q73EU1)
- Bacillus cereus (strain ATCC 14579 / DSM 31 / CCUG 7414 / JCM 2152 / NBRC 15305 / NCIMB 9373 / NCTC 2599 / NRRL B-3711): cshA (Q81IT9), cshB (Q818H2), cshC (Q81E85), cshE (Q81DF9), dbpA (Q814I2)
- Bacillus cereus (strain ZK / E33L): cshA (Q63GX5)
- Bacillus licheniformis (strain ATCC 14580 / DSM 13 / JCM 2505 / CCUG 7422 / NBRC 12200 / NCIMB 9375 / NCTC 10341 / NRRL NRS-1264 / Gibson 46): cshA (Q65N62)
- Bacillus subtilis (strain 168): cshA (P96614), cshB (P54475), dbpA (P42305), yfmL (O34750)
- Bacillus thuringiensis (strain Al Hakam): cshA (A0R8U6)
- Bacillus thuringiensis subsp. konkukian (strain 97-27): cshA (Q6HPE6)
- Banzi virus (BANV): C8XPA8
- Barley stripe mosaic virus (BSMV): P17595
- Barmah forest virus (BFV): P87515
- Bat coronavirus 133/2005 (BtCoV) (BtCoV/133/2005): rep (P0C6W1)
- Bat coronavirus 279/2005 (BtCoV) (BtCoV/279/2005): rep (P0C6V9)
- Bat coronavirus 512/2005 (BtCoV) (BtCoV/512/2005): rep (P0C6W0)
- Bat coronavirus HKU3 (BtCoV) (SARS-like coronavirus HKU3): rep (P0C6W2)
- Bat coronavirus HKU4 (BtCoV) (BtCoV/HKU4/2004): rep (P0C6W3)
- Bat coronavirus HKU5 (BtCoV) (BtCoV/HKU5/2004): rep (P0C6W4)
- Bat coronavirus HKU9 (BtCoV) (BtCoV/HKU9): rep (P0C6W5)
- Bat coronavirus Rp3/2004 (BtCoV/Rp3/2004) (SARS-like coronavirus Rp3): rep (P0C6W6)
- Bebaru virus (BEBV): H6STZ4
- Beet necrotic yellow vein virus (isolate Japan/S) (BNYVV): ORF1 (Q65667)
- Beet yellows virus (isolate Ukraine) (BYV) (Sugar beet yellows virus): 1a-1b (Q08534)
- Berne virus (BEV): rep (P0C6V7)
- Blueberry scorch virus (BBScV): ORF1 (Q65652)
- Bluetongue virus 1 (isolate South Africa) (BTV 1): Segment-9 (Q03328)
- Bluetongue virus 10 (isolate USA) (BTV 10): Segment-9 (Q98829)
- Bluetongue virus 11 (isolate USA) (BTV 11): Segment-9 (P32933)
- Bluetongue virus 13 (isolate 13B89Z) (BTV 13): Segment-9 (P0C6L1)
- Bluetongue virus 13 (isolate USA) (BTV 13): Segment-9 (P32934)
- Bluetongue virus 17 (isolate USA) (BTV 17): Segment-9 (P32935)
- Bluetongue virus 2 (isolate USA) (BTV 2): Segment-9 (P33422)
- Bombyx mori (Silk moth): TDRD12 (Q1XG89)
- Borreliella burgdorferi (strain ATCC 35210 / DSM 4680 / CIP 102532 / B31) (Borrelia burgdorferi): hrpA (O51767)
- Bos taurus (Bovine): DDX19A (Q3ZBV2), DDX1 (Q0IIK5), DDX25 (Q2TBP1), DDX27 (A1A4H6), DDX47 (Q29S22), DDX4 (Q5W5U4), DDX52 (A5D7C1), DDX55 (Q2NL08), DDX56 (Q3SZ40), DHX30 (Q2NKY8), DHX36 (Q05B79), DHX9 (Q28141), DDX39B (Q3T147), G3BP1 (Q32LC7), EIF4A1 (Q3SZ54), EIF4A2 (Q3SZ65), EIF4A3 (Q2NL22), DHX38 (Q17R09)
- Botrytis cinerea (strain B05.10) (Noble rot fungus) (Botryotinia fuckeliana): dbp2 (A6SFW7), dbp3 (A6SCT6), dbp5 (A6SBT4), dbp7 (A6RSH5), dbp8 (A6SFV4), dbp9 (A6SNX1), ded1 (A6SEH9), dhh1 (A6RY31), drs1 (A6RUH2), fal1 (A6S4N4), tif1 (A6RJ45), prp28 (A6RJA2), prp5 (A6RW79), rrp3 (A6RW56), spb4 (A6RMZ2)
- Botrytis virus F (isolate Botrytis cinerea/New Zealand/Howitt/2001) (BotV-F): ORF1 (Q9DRA1)
- Botrytis virus X (isolate Botrytis cinerea/New Zealand/Howitt/2006) (BOTV-X): Q6YNQ7
- Bovine coronavirus (strain 98TXSF-110-ENT) (BCoV-ENT) (BCV): rep (P0C6W7)
- Bovine coronavirus (strain 98TXSF-110-LUN) (BCoV-LUN) (BCV): rep (P0C6W8)
- Bovine coronavirus (strain Mebus) (BCoV) (BCV): rep (P0C6W9)
- Bovine coronavirus (strain Quebec) (BCoV) (BCV): rep (P0C6X0)
- Bovine viral diarrhea virus (isolate NADL) (BVDV) (Mucosal disease virus): P19711
- Bovine viral diarrhea virus (strain CP7) (BVDV) (Mucosal disease virus): Q96662
- Bovine viral diarrhea virus (strain SD-1) (BVDV) (Mucosal disease virus): Q01499
- Breda virus 1 (BRV-1): rep (P0C6V8)
- Buchnera aphidicola subsp. Acyrthosiphon pisum (strain APS) (Acyrthosiphon pisum symbiotic bacterium): deaD (P57453)
- Buchnera aphidicola subsp. Baizongia pistaciae (strain Bp): deaD (Q89AF9)
- Buchnera aphidicola subsp. Schizaphis graminum (strain Sg): deaD (Q8K9H6)
- Buggy Creek virus (BUGCV): H6STZ6
- Bussuquara virus (BUSV): Q32ZE0
- Caenorhabditis briggsae: CBG06798 (Q61R02), CBG06022 (Q61SU7)
- Caenorhabditis elegans: cgh-1 (Q95YF3), laf-1 (D0PV95), T26G10.1 (P34580), ZK512.2 (P34640), ddx-15 (Q20875), mog-4 (O45244), ddx-35 (Q9BKQ8), rha-1 (Q22307), hel-1 (Q18212), glh-1 (P34689), glh-2 (Q966L9), glh-3 (O01836), glh-4 (O76743), inf-1 (P27639), mog-1 (P34498), mog-5 (Q09530), rde-12 (P90897), rha-2 (P34305), C08F8.2 (Q17828), snrp-200 (Q9U2G0), ZK686.2 (P34668), znfx-1 (E9P860)
- Candida albicans (strain SC5314 / ATCC MYA-2876) (Yeast): DBP10 (Q5ANB2), DBP2 (Q59LU0), DBP3 (Q5APT8), DBP4 (Q5AF95), DBP5 (Q5AJD0), DBP6 (Q59MW2), DBP7 (Q59S50), DBP8 (Q59PR3), DBP9 (Q5A4P9), DED1 (Q5A4E2), DHH1 (Q5AAW3), DRS1 (Q5ACK7), FAL1 (Q5A9Z6), HAS1 (Q5AK59), TIF1 (P87206), MAK5 (Q59ZH9), MRH4 (Q59S59), MSS116 (Q5APM7), PRP28 (Q59W52), PRP5 (Q5ADL0), CHR1 (Q9Y7C4), RRP3 (Q5ACU6), SPB4 (Q59N29), SUV3 (Q59TB2)
- Candida glabrata (strain ATCC 2001 / BCRC 20586 / JCM 3761 / NBRC 0622 / NRRL Y-65 / CBS 138) (Yeast) (Nakaseomyces glabratus): DBP10 (Q6FNA2), DBP1 (Q6FP38), DBP2 (Q6FLF3), DBP3 (Q6FS54), DBP4 (Q6FPT7), DBP5 (Q6FKN8), DBP6 (Q6FST5), DBP7 (Q8TFL3), DBP8 (Q6FQZ0), DBP9 (Q6FUA6), DED1 (Q8TFK8), DHH1 (Q6FQU5), DRS1 (Q6FW42), FAL1 (Q6FJG1), HAS1 (Q6FIL3), TIF1 (Q6FQQ6), MAK5 (Q6FY67), MRH4 (Q6FJJ8), MSS116 (Q6FU81), PRP28 (Q6FM43), PRP5 (Q6FML5), ROK1 (Q6FN65), RRP3 (Q6FNK8), SPB4 (Q6FKS8), SUB2 (Q6FL17)
- Canis lupus familiaris (Dog) (Canis familiaris): DDX39B (Q5WR10)
- Catharanthus roseus (Madagascar periwinkle) (Vinca rosea): P85441
- Cavia porcellus (Guinea pig): DDX6 (Q9WTM2)
- Chaetomium globosum (strain ATCC 6205 / CBS 148.51 / DSM 1962 / NBRC 6347 / NRRL 1970) (Soil fungus): DBP10 (Q2H0R2), DBP2 (Q2H720), DBP3 (Q2GUI4), DBP4 (Q2H2J1), DBP5 (Q2HGF7), DBP7 (Q2GZU7), DED1 (Q2HBE7), DHH1 (Q2GQ93), DRS1 (P0C2N7), FAL1 (Q2GWJ5), HAS1 (Q2GMX1), TIF1 (Q2HFP1), MRH4 (Q2H679), PRP28 (Q2HEB0), PRP5 (Q2HAD8), ROK1 (Q2HCV7), RRP3 (Q2H1Q8), SPB4 (Q2GV49), SUB2 (Q2H4D0)
- Chikungunya virus (strain 37997) (CHIKV): Q5XXP4
- Chikungunya virus (strain S27-African prototype) (CHIKV): Q8JUX6
- Chrysanthemum virus B (CVB): P37987
- Citrobacter koseri (strain ATCC BAA-895 / CDC 4225-83 / SGSC4696): rhlB (A8ACT3)
- Citrus leaf blotch virus (isolate Nagami kumquat/France/SRA-153/1984) (CLBV): ORF1 (Q91QZ3)
- Citrus leprosis virus C (isolate Citrus sinesis/Brazil/Cordeiropolis/2003) (CiLV-C): Q1KZ59
- Classical swine fever virus (strain Alfort/Tuebingen) (CSFV) (Hog cholera virus): P19712
- Classical swine fever virus (strain Brescia) (CSFV) (Hog cholera virus): P21530
- Coccidioides immitis (strain RS) (Valley fever fungus): DBP10 (Q1EB38), DBP2 (Q1DP69), DBP3 (Q1DZK8), DBP4 (Q1EB31), DBP5 (Q1EB85), DBP7 (Q1E9T9), DBP8 (Q1E0Z3), DBP9 (Q1DWF4), DED1 (Q1DJF0), DHH1 (Q1E5R1), DRS1 (Q1E2B2), FAL1 (Q1DTB3), HAS1 (Q1EA54), TIF1 (Q1DQ20), MAK5 (Q1E7Y4), MRH4 (Q1E9B7), PRP28 (Q1DMX8), PRP5 (Q1DHB2), ROK1 (Q1E306), RRP3 (Q1E1N5), SPB4 (Q1E1R7), SUB2 (Q1DI07)
- Cosavirus A (isolate Human/Pakistan/0553/-) (HCoSV-A): B8XTP8
- Cronobacter sakazakii (strain ATCC BAA-894) (Enterobacter sakazakii): rhlB (A7MQI2)
- Cryphonectria hypovirus 1 (strain EP713) (CHV-1/EP713) (Chestnut blight fungus hypovirulence-associated virus): Q04350
- Cryphonectria hypovirus 1 (strain Euro7) (CHV-1/Euro7) (Chestnut blight fungus hypovirulence-associated virus): Q9YTU2
- Cryptococcus deneoformans (strain B-3501A) (Cryptococcus neoformans var. neoformans serotype D): DBP10 (P0CR07), DBP2 (P0CQ77), DBP3 (P0CQ79), DBP4 (P0CQ83), DBP5 (P0CQ87), DBP7 (P0CQ95), DBP8 (P0CR03), DBP9 (P0CR11), DED1 (P0CQ75), DHH1 (P0CQ81), DRS1 (P0CQ93), FAL1 (P0CQ73), HAS1 (P0CQ85), TIF1 (P0CQ71), MAK5 (P0CQ91), MRH4 (P0CR13), PRP28 (P0CQ89), PRP5 (P0CQ99), ROK1 (P0CR05), RRP3 (P0CR01), SPB4 (P0CR09), SUB2 (P0CQ97)
- Cryptococcus deneoformans (strain JEC21 / ATCC MYA-565) (Cryptococcus neoformans var. neoformans serotype D): DBP10 (P0CR06), DBP2 (P0CQ76), DBP3 (P0CQ78), DBP4 (P0CQ82), DBP5 (P0CQ86), DBP7 (P0CQ94), DBP8 (P0CR02), DBP9 (P0CR10), DED1 (P0CQ74), DHH1 (P0CQ80), DRS1 (P0CQ92), FAL1 (P0CQ72), HAS1 (P0CQ84), TIF1 (P0CQ70), MAK5 (P0CQ90), MRH4 (P0CR12), PRP28 (P0CQ88), PRP5 (P0CQ98), ROK1 (P0CR04), RRP3 (P0CR00), SPB4 (P0CR08), SUB2 (P0CQ96)
- Cryptococcus neoformans (strain H99 / ATCC 208821 / CBS 10515 / FGSC 9487) (Cryptococcus neoformans var. grubii serotype A): VAD1 (Q58Z64)
- Cryptosporidium parvum: EIF4-A (O02494)
- Cucumber green mottle mosaic virus (strain watermelon SH) (CGMMV): P69514
- Culex quinquefasciatus (Southern house mosquito) (Culex pungens): spn-E (B0XDC4)
- Danio rerio (Zebrafish) (Brachydanio rerio): ddx20 (P0C218), ddx46 (Q4TVV3), ddx51 (Q6DRI7), ddx55 (Q8JHJ2), helz (Q6NYU2), eif4a3 (Q7ZVA6), supv3l1 (A4IG62), tdrd9 (B8A4F4)
- Debaryomyces hansenii (strain ATCC 36239 / CBS 767 / BCRC 21394 / JCM 1990 / NBRC 0083 / IGC 2968) (Yeast) (Torulaspora hansenii): DBP10 (Q6BL34), DBP2 (Q6BY27), DBP3 (Q6BZ77), DBP4 (Q6BXG0), DBP5 (Q6BRE4), DBP6 (Q6BPT8), DBP7 (Q6BKH3), DBP8 (Q6BGU8), DBP9 (Q6BLM5), DED1 (Q6BU54), DHH1 (Q6BJX6), DRS1 (Q6BTL5), FAL1 (Q6BT27), HAS1 (Q6BH93), TIF1 (Q6BRN4), MAK5 (Q6BV58), MRH4 (Q6BV94), PRP28 (Q6BLU9), PRP5 (Q6BML1), ROK1 (Q6BP45), RRP3 (Q6BQ61), SPB4 (Q6BSM3), SUB2 (Q6BME5)
- Deformed wing virus (DWV): Q8B3M2
- Dengue virus type 1 (strain Brazil/97-11/1997) (DENV-1): P27909
- Dengue virus type 1 (strain Nauru/West Pac/1974) (DENV-1): P17763
- Dengue virus type 1 (strain Singapore/S275/1990) (DENV-1): P33478
- Dengue virus type 2 (isolate Thailand/0168/1979) (DENV-2): P14337
- Dengue virus type 2 (strain 16681-PDK53) (DENV-2): P29991
- Dengue virus type 2 (strain Jamaica/1409/1983) (DENV-2): P07564
- Dengue virus type 2 (strain Peru/IQT2913/1996) (DENV-2): Q9WDA6
- Dengue virus type 2 (strain Puerto Rico/PR159-S1/1969) (DENV-2): P12823
- Dengue virus type 2 (strain Thailand/16681/1984) (DENV-2): P29990
- Dengue virus type 2 (strain Thailand/NGS-C/1944) (DENV-2): P14340
- Dengue virus type 2 (strain Tonga/EKB194/1974) (DENV-2): P27914
- Dengue virus type 3 (strain China/80-2/1980) (DENV-3): Q99D35
- Dengue virus type 3 (strain Martinique/1243/1999) (DENV-3): pol (Q6YMS3)
- Dengue virus type 3 (strain Philippines/H87/1956) (DENV-3): P27915
- Dengue virus type 3 (strain Singapore/8120/1995) (DENV-3): Q5UB51
- Dengue virus type 3 (strain Sri Lanka/1266/2000) (DENV-3): pol (Q6YMS4)
- Dengue virus type 4 (strain Dominica/814669/1981) (DENV-4): P09866
- Dengue virus type 4 (strain Philippines/H241/1956) (DENV-4): Q58HT7
- Dengue virus type 4 (strain Singapore/8976/1995) (DENV-4): Q5UCB8
- Dengue virus type 4 (strain Thailand/0348/1991) (DENV-4): Q2YHF0
- Dengue virus type 4 (strain Thailand/0476/1997) (DENV-4): Q2YHF2
- Dictyostelium discoideum (Social amoeba): ddx10 (Q54Q94), ddx17 (Q54CE0), ddx18 (Q54S03), helC (Q54TF8), ddx1 (Q55CP6), ddx20 (Q54ZI9), helB2 (Q54Y81), ddx24 (Q54TD7), ddx27 (Q54TJ4), ddx31 (Q869P0), ddx3 (Q54QS3), ddx41 (Q54KG1), ddx42 (Q54IV3), helB1 (Q553B1), ddx47 (Q54VT4), ddx49 (Q55BR9), ddx51 (Q54BD6), ddx52 (Q86IZ9), helA (Q54CD8), ddx55 (Q54EC2), ddx56 (Q54VF1), ddx5 (Q54CD6), ddx6 (Q54E49), dhx15 (Q54NJ4), dhx16 (Q54MH3), dhx8 (Q54F05), tifA (Q55D61)
- Drosophila ananassae (Fruit fly): spn-E (B3M383)
- Drosophila erecta (Fruit fly): spn-E (B3P3W1)
- Drosophila grimshawi (Hawaiian fruit fly) (Idiomyia grimshawi): spn-E (B4JT42)
- Drosophila melanogaster (Fruit fly): BoYb (Q9VNP5), Rm62 (P19109), pit (Q9VD51), Dbp80 (O61305), Ddx1 (Q9VNV3), Gem3 (Q9V3C4), bel (Q9VHP0), abs (Q9V3C0), pths (Q9VIF6), Dbp45A (Q07886), Dbp73D (P26802), ais (Q9VVK8), CG9630 (Q9VHU1), me31B (P23128), Dhx15 (Q7K3M5), ath (Q9VL25), pea (A1Z9L3), Hel25E (Q27268), CG7483 (Q9VHS8), eIF4A (Q02748), kz (O46072), mle (P24785), SoYb (Q9VL52), spn-E (Q9VF26), Suv3 (Q9VN03), Brr2 (Q9VUV9), vas (P09052), CG14443 (Q9W3Y5), CG8611 (Q86B47)
- Drosophila mojavensis (Fruit fly): spn-E (B4K5R2)
- Drosophila persimilis (Fruit fly): spn-E (B4GEU5)
- Drosophila pseudoobscura pseudoobscura (Fruit fly): spn-E (Q296Q5), GA22038 (Q295E6)
- Drosophila sechellia (Fruit fly): spn-E (B4HLH4)
- Drosophila virilis (Fruit fly): Ddx1 (Q24731), spn-E (B4LX81)
- Drosophila willistoni (Fruit fly): spn-E (B4NBB0)
- Drosophila yakuba (Fruit fly): spn-E (B4PRJ9)
- Eastern equine encephalitis virus (EEEV) (Eastern equine encephalomyelitis virus): Q66580
- Eastern equine encephalitis virus (strain Florida 91-469) (EEEV) (Eastern equine encephalomyelitis virus): Q4QXJ8
- Eastern equine encephalitis virus (strain PE-0.0155) (EEEV) (Eastern equine encephalomyelitis virus): Q306W6
- Eastern equine encephalitis virus (strain PE-3.0815) (EEEV) (Eastern equine encephalomyelitis virus): Q306W8
- Ectropis obliqua picorna-like virus (EoPV): Q6UP17
- Edge Hill virus (EHV): C8XPB2
- Eidolon helvum bat coronavirus CMR704-P12 (Ei-BatCoV_C704): rep (A0A2Z4EVM4)
- Eilat virus (EILV): J9U6E6
- Encephalitozoon cuniculi (strain GB-M1) (Microsporidian parasite): DBP2 (Q8SRB2), DBP4 (Q8SR01), DHH1 (Q8SQK9), TIF1 (Q8SQM5), RRP3 (Q8SR63), SPB4 (Q8SR49)
- Encephalomyocarditis virus: P03304
- Encephalomyocarditis virus (strain Rueckert) (EMCV): Q66765
- Encephalomyocarditis virus (strain emc-b nondiabetogenic): P17593
- Encephalomyocarditis virus (strain emc-d diabetogenic): P17594
- Enterobacter sp. (strain 638): rhlB (A4WG30)
- Equine arteritis virus (strain Bucyrus) (EAV): rep (P19811)
- Eremothecium gossypii (strain ATCC 10895 / CBS 109.51 / FGSC 9923 / NRRL Y-1056) (Yeast) (Ashbya gossypii): DBP10 (Q757U8), DBP2 (Q755N4), DBP3 (Q755A5), DBP4 (Q75C76), DBP5 (Q75C39), DBP6 (Q751D1), DBP7 (Q754J2), DBP8 (Q756G5), DBP9 (Q74ZC1), DED1 (Q75B50), DHH1 (Q75BS4), DRS1 (Q75F95), FAL1 (Q755W0), HAS1 (Q74Z73), TIF1 (Q75BL8), MAK5 (Q757I6), MRH4 (Q755C5), MSS116 (Q750Q4), PRP5 (Q754U8), ROK1 (Q75AE1), RRP3 (Q75EW9), SPB4 (Q750F8), SUB2 (Q759L6)
- Erwinia tasmaniensis (strain DSM 17950 / CFBP 7177 / CIP 109463 / NCPPB 4357 / Et1/99): rhlB (B2VG58)
- Escherichia coli (strain 55989 / EAEC): rhlB (B7L8B6)
- Escherichia coli (strain ATCC 8739 / DSM 1576 / NBRC 3972 / NCIMB 8545 / WDCM 00012 / Crooks): rhlB (B1IWC0)
- Escherichia coli (strain K12 / DH10B): rhlB (B1X9Z4)
- Escherichia coli (strain K12 / MC4100 / BW2952): rhlB (C4ZZ48)
- Escherichia coli (strain K12): dbpA (P21693), deaD (P0A9P6), hrpA (P43329), hrpB (P37024), rhlB (P0A8J8), rhlE (P25888), srmB (P21507)
- Escherichia coli (strain SE11): rhlB (B6I4B6)
- Escherichia coli (strain SMS-3-5 / SECEC): rhlB (B1LLV3)
- Escherichia coli (strain UTI89 / UPEC): rhlB (Q1R4F9)
- Escherichia coli O127:H6 (strain E2348/69 / EPEC): rhlB (B7UMN5)
- Escherichia coli O139:H28 (strain E24377A / ETEC): rhlB (A7ZTY2)
- Escherichia coli O157:H7: deaD (Q8XA87), rhlB (Q8XAT4)
- Escherichia coli O157:H7 (strain EC4115 / EHEC): rhlB (B5YY28)
- Escherichia coli O17:K52:H18 (strain UMN026 / ExPEC): rhlB (B7NF85)
- Escherichia coli O1:K1 / APEC: rhlB (A1AHV0)
- Escherichia coli O45:K1 (strain S88 / ExPEC): rhlB (B7MGJ1)
- Escherichia coli O6:H1 (strain CFT073 / ATCC 700928 / UPEC): deaD (P0A9P7), rhlB (P0A8J9)
- Escherichia coli O6:K15:H31 (strain 536 / UPEC): rhlB (Q0TAU3)
- Escherichia coli O7:K1 (strain IAI39 / ExPEC): rhlB (B7NTG2)
- Escherichia coli O8 (strain IAI1): rhlB (B7M5C7)
- Escherichia coli O81 (strain ED1a): rhlB (B7MR01)
- Escherichia coli O9:H4 (strain HS): rhlB (A8A6N4)
- Escherichia fergusonii (strain ATCC 35469 / DSM 13698 / CCUG 18766 / IAM 14443 / JCM 21226 / LMG 7866 / NBRC 102419 / NCTC 12128 / CDC 0568-73): rhlB (B7LU75)
- Feline coronavirus (strain FIPV WSU-79/1146) (FCoV): rep (Q98VG9)
- Fowlpox virus (strain NVSL) (FPV): NPH2 (O72904)
- Foxtail mosaic virus: P22168
- Gallus gallus (Chicken): DDX10 (Q5ZJF6), DDX1 (Q90WU3), DDX42 (Q5F485), DDX55 (Q5ZLN8), DDX6 (Q5ZKB9), DHX30 (Q5ZI74), DDX39B (Q5ZHZ0), FANCM (A0A1D5PRR9), EIF4A2 (Q8JFP1), EIF4A3 (Q5ZM36), SUPV3L1 (Q5ZJT0)
- Geobacillus kaustophilus (strain HTA426): cshA (Q5L3G9)
- Getah virus (GETV): Q5Y389
- Gibberella zeae (strain ATCC MYA-4620 / CBS 123657 / FGSC 9075 / NRRL 31084 / PH-1) (Wheat head blight fungus) (Fusarium graminearum): DBP10 (Q4HZ42), DBP2 (Q4IF76), DBP3 (Q4IJH1), DBP4 (Q4IAS1), DBP5 (Q4HY71), DBP7 (Q4HZ68), DBP8 (Q4I662), DBP9 (Q4IJ56), DED1 (Q4I7K4), DHH1 (Q4HW67), DRS1 (Q4I830), FAL1 (Q4IAA0), HAS1 (Q4IEK8), MAK5 (Q4IBS2), PRP28 (Q4I7F9), PRP5 (Q4IP34), ROK1 (Q4IPI1), RRP3 (Q4IFI0), SPB4 (Q4HVW2)
- Grapevine leafroll-associated virus 3 (isolate United States/NY1) (GLRaV-3) (Grapevine leafroll-associated closterovirus (isolate 109)): 1a-1b (O71189), 1a (O71188)
- Grapevine virus A (isolate Is 151) (GVA): ORF1 (Q67704)
- Haemophilus influenzae (strain ATCC 51907 / DSM 11121 / KW20 / Rd): deaD (P44586), hrpA (P45018), rhlB (P44922), srmB (P44701)
- Haemophilus influenzae (strain PittEE): rhlB (A5UDI1)
- Haemophilus influenzae (strain PittGG): rhlB (A5UI36)
- Hamiltonella defensa subsp. Acyrthosiphon pisum (strain 5AT): rhlB (C4K8M8)
- Helicobacter pylori (strain ATCC 700392 / 26695) (Campylobacter pylori): rhpA (O25029)
- Helicobacter pylori (strain B128): rhpA (B9XXL6)
- Helicoverpa armigera stunt virus (HaSV): Q67724
- Heliothis virescens ascovirus 3e (HvAV-3e): ORF15 (A4KX71)
- Hepatitis C virus genotype 1a (isolate 1) (HCV): P26664
- Hepatitis C virus genotype 1a (isolate H77) (HCV): P27958
- Hepatitis C virus genotype 1b (isolate BK) (HCV): P26663
- Hepatitis C virus genotype 1b (isolate Con1) (HCV): Q9WMX2
- Hepatitis C virus genotype 1b (isolate HC-J1) (HCV): Q03463
- Hepatitis C virus genotype 1b (isolate HC-JT) (HCV): Q00269
- Hepatitis C virus genotype 1b (isolate HCR6) (HCV): Q913V3
- Hepatitis C virus genotype 1b (isolate Japanese) (HCV): P26662
- Hepatitis C virus genotype 1b (isolate Taiwan) (HCV): P29846
- Hepatitis C virus genotype 1b (strain HC-J4) (HCV): O92972
- Hepatitis C virus genotype 1c (isolate HC-G9) (HCV): Q81754
- Hepatitis C virus genotype 1c (isolate India) (HCV): Q913D4
- Hepatitis C virus genotype 2a (isolate HC-J6) (HCV): P26660
- Hepatitis C virus genotype 2a (isolate JFH-1) (HCV): Q99IB8
- Hepatitis C virus genotype 2b (isolate HC-J8) (HCV): P26661
- Hepatitis C virus genotype 2b (isolate JPUT971017) (HCV): Q9DHD6
- Hepatitis C virus genotype 2c (isolate BEBE1) (HCV): Q68749
- Hepatitis C virus genotype 2k (isolate VAT96) (HCV): Q9QAX1
- Hepatitis C virus genotype 3a (isolate NZL1) (HCV): Q81258
- Hepatitis C virus genotype 3a (isolate k3a) (HCV): Q81495
- Hepatitis C virus genotype 3b (isolate Tr-Kj) (HCV): Q81487
- Hepatitis C virus genotype 3k (isolate JK049) (HCV): Q68801
- Hepatitis C virus genotype 4a (isolate ED43) (HCV): O39929
- Hepatitis C virus genotype 5a (isolate EUH1480) (HCV): O39928
- Hepatitis C virus genotype 5a (isolate SA13) (HCV): O91936
- Hepatitis C virus genotype 6a (isolate 6a33) (HCV): Q5I2N3
- Hepatitis C virus genotype 6a (isolate EUHK2) (HCV): O39927
- Hepatitis C virus genotype 6b (isolate Th580) (HCV): O92529
- Hepatitis C virus genotype 6d (isolate VN235) (HCV): O92530
- Hepatitis C virus genotype 6g (isolate JK046) (HCV): Q68798
- Hepatitis C virus genotype 6h (isolate VN004) (HCV): O92532
- Hepatitis C virus genotype 6k (isolate VN405) (HCV): O92531
- Hepatitis C virus genotype 7a (isolate QC69) (HCV): A8QPD9
- Hepatitis GB virus B (GBV-B) (GB virus B): Q69422
- Histophilus somni (strain 129Pt) (Haemophilus somnus): rhlB (Q0I1X0)
- Histophilus somni (strain 2336) (Haemophilus somnus): rhlB (B0UUZ9)
- Histoplasma mississippiense (Darling's disease fungus): DBP10 (A6QUM7), DBP2 (A6RGE3), DBP3 (A6QXC1), DBP5 (A6RC50), DBP9 (A6R2L6), DED1 (A6R3L3), FAL1 (A6QSQ0), TIF1 (A6R3R5), MAK5 (A6R9U4), MRH4 (A6RCJ9), RRP3 (A6QRQ7), SPB4 (A6R918), SUB2 (A6R603)
- Homo sapiens (Human): AQR (O60306), DDX19A (Q9NUU7), DDX19B (Q9UMR2), DDX10 (Q13206), DDX17 (Q92841), DDX18 (Q9NVP1), DDX1 (Q92499), DDX20 (Q9UHI6), DDX21 (Q9NR30), DDX23 (Q9BUQ8), DDX24 (Q9GZR7), DDX25 (Q9UHL0), DDX27 (Q96GQ7), DDX28 (Q9NUL7), DDX31 (Q9H8H2), DDX3X (O00571), DDX3Y (O15523), DDX41 (Q9UJV9), DDX42 (Q86XP3), DDX43 (Q9NXZ2), DDX46 (Q7L014), DDX47 (Q9H0S4), DDX49 (Q9Y6V7), DDX4 (Q9NQI0), DDX50 (Q9BQ39), DDX51 (Q8N8A6), DDX52 (Q9Y2R4), DDX53 (Q86TM3), DDX54 (Q8TDD1), DDX55 (Q8NHQ9), DDX56 (Q9NY93), DDX59 (Q5T1V6), DDX5 (P17844), DDX60 (Q8IY21), DDX60L (Q5H9U9), DDX6 (P26196), DHX15 (O43143), DHX16 (O60231), DHX29 (Q7Z478), DHX30 (Q7L2E3), DHX32 (Q7L7V1), DHX33 (Q9H6R0), DHX34 (Q14147), DHX35 (Q9H5Z1), DHX36 (Q9H2U1), DHX37 (Q8IY37), DHX40 (Q8IX18), DHX57 (Q6P158), DHX58 (Q96C10), DHX8 (Q14562), DHX9 (Q08211), DDX39A (O00148), DDX39B (Q13838), FANCM (Q8IYD8), G3BP1 (Q13283), HELZ (P42694), EIF4A1 (P60842), EIF4A2 (Q14240), EIF4A3 (P38919), IFIH1 (Q9BYX4), MTREX (P42285), DHX38 (Q92620), RIGI (O95786), SKIC2 (Q15477), SUPV3L1 (Q8IYB8), TDRD12 (Q587J7), TDRD9 (Q8NDG6), SNRNP200 (O75643), YTHDC2 (Q9H6S0)
- Human coronavirus 229E (HCoV-229E): rep (P0C6X1)
- Human coronavirus HKU1 (isolate N1) (HCoV-HKU1): rep (P0C6X2)
- Human coronavirus HKU1 (isolate N2) (HCoV-HKU1): rep (P0C6X3)
- Human coronavirus HKU1 (isolate N5) (HCoV-HKU1): rep (P0C6X4)
- Human coronavirus NL63 (HCoV-NL63): rep (P0C6X5)
- Human coronavirus OC43 (HCoV-OC43): rep (P0C6X6)
- Human hepegivirus 1 (HHPgV-1) (Human pegivirus 2): A0A0M4NCP8
- Human klassevirus 1 (HKV-1): C6KEF6
- Human pegivirus 1 (HPgV-1) (Hepatitis GB virus C): Q69431
- Idiomarina loihiensis (strain ATCC BAA-735 / DSM 15497 / L2-TR): rhlB (Q5QYF8)
- Ilheus virus (ILHV): Q32ZD7
- Indian citrus ringspot virus (isolate Kinnow mandarin/India/K1/1996) (ICRSV): ORF1 (Q918W3)
- Japanese encephalitis virus (strain Jaoars982) (JEV): P32886
- Japanese encephalitis virus (strain M28) (JEV): G3FEX6

This is EC 3.6.4.13, RNA helicase.
Class: Hydrolases (EC 3.-.-.-) > Acting on acid anhydrides (EC 3.6.-.-) > Acting on ATP; involved in cellular and subcellular movement (EC 3.6.4.-)
Comments:
- RNA helicases utilize the energy from ATP hydrolysis to unwind RNA.
- Some of them unwind RNA with a 3' to 5' polarity, other show 5' to 3' polarity.
- Some helicases unwind DNA as well as RNA.
- May be identical with EC 3.6.4.12 (DNA helicase). (part 1 of 2)
